An enzyme

Reaction:
  2-(Nomega-L-arginino)succinate = fumarate + L-arginine

Reactions in KEGG:
  N-(L-Arginino)succinate <=> Fumarate + L-Arginine (R01086)

Substrates:
  2-(Nomega-L-arginino)succinate

Products:
  fumarate; L-arginine

Pathways:
  Arginine biosynthesis (map00220)
  Alanine, aspartate and glutamate metabolism (map00250)
  Metabolic pathways (map01100)
  Biosynthesis of secondary metabolites (map01110)

The enzyme described above: argininosuccinate lyase
EC 4.3.2.1
Class: Lyases > Carbon-nitrogen lyases > Amidine-lyases
Systematic name: 2-(Nomega-L-arginino)succinate arginine-lyase (fumarate-forming)
Also called: arginosuccinase; argininosuccinic acid lyase; arginine-succinate lyase; N-(L-argininosuccinate) arginine-lyase; omega-N-(L-arginino)succinate arginine-lyase; 2-(omega-N-L-arginino)succinate arginine-lyase (fumarate-forming)

Orthologs:
  argininosuccinate lyase (argH, ASL, K01755): human ASL; budding yeast ARG4; Arabidopsis AT5G10920; E. coli argH
  argininosuccinate lyase / amino-acid N-acetyltransferase (argHA, K14681)

History:
  EC 4.3.2.1 created 1961

References:
  DAVISON DC and ELLIOTT WH. Enzymic reaction between arginine and fumarate in plant and animal tissues. Nature 169:313-4 (1952) PMID:14910762
